BCAR1+CRK+PTK2+PXN
Organism: Homo sapiens
Identifier: complex of P46108_P49023_P56945_Q05397

Regulation collected from pathway and interaction resources:
1. Signalling regulators without a cited paper, each activates BCAR1+CRK+PTK2+PXN: PTK2B [KEGG-MEDICUS]

Intercellular roles and location: intracellular